BABU_PPV-INFECTED-PROTOPLAST_PPA-INFECTED-LEAF_DN
Arabidopsis thaliana, PlantGSEA

Repressed in PPV-infected Arabidopsis protoplasts and in infected leaf tissues (Table S5 PubmedID:18613973)

Background Virus infection induces the activation and suppression of global gene expression in the host. Profiling gene expression changes in the host may provide insights into the molecular mechanisms that underlie host physiological and phenotypic responses to virus infection. In this study, the Arabidopsis Affymetrix atH1 array was used to assess global gene expression changes in Arabidopsis thaliana plants infected with Plum pox virus (PPV). To identify early genes in response to PPV infection, an Arabidopsis synchronized single-cell transformation system was developed. Arabidopsis protoplasts were transfected with a PPV infectious clone and global gene expression changes in the transfected protoplasts were profiled. Results Microarray analysis of PPV-infected Arabidopsis leaf tissues identified 2013 and 1457 genes that were significantly (Q ¡Ü 0.05) up- (¡Ý 2.5 fold) and downregulated (¡Ü -2.5 fold), respectively. Genes associated with soluble sugar, starch and amino acid, intracellular membrane/membrane-bound organelles, chloroplast, and protein fate were upregulated, while genes related to development/storage proteins, protein synthesis and translation, and cell wall-associated components were downregulated. These gene expression changes were associated with PPV infection and symptom development. Further transcriptional profiling of protoplasts transfected with a PPV infectious clone revealed the upregulation of defence and cellular signalling genes as early as 6 hours post transfection. A cross sequence comparison analysis of genes differentially regulated by PPV-infected Arabidopsis leaves against uniEST sequences derived from PPV-infected leaves of Prunus persica, a natural host of PPV, identified orthologs related to defence, metabolism and protein synthesis. The cross comparison of genes differentially regulated by PPV infection and by the infections of other positive sense RNA viruses revealed a common set of 416 genes. These identified genes, particularly the early responsive genes, may be critical in virus infection. Conclusion Gene expression changes in PPV-infected Arabidopsis are the molecular basis of stress and defence-like responses, PPV pathogenesis and symptom development. The differentially regulated genes, particularly the early responsive genes, and a common set of genes regulated by infections of PPV and other positive sense RNA viruses identified in this study are candiDates suiTable for further functional characterization to shed lights on molecular virus-host interactions

Authors: Liming Lai and Xijin Ge
Collection: Literature

Genes (26):
- AT1G62060 (uncharacterized protein)
- AT1G67635 (phosphatidylinositol 4-kinase gamma-like protein)
- AT2G04020 (GDSL-like Lipase/Acylhydrolase superfamily protein)
- AT2G44800 (2-oxoglutarate (2OG) and Fe(II)-dependent oxygenase superfamily protein)
- AT3G13228 (RING/U-box superfamily protein)
- AT3G44140 (uncharacterized protein)
- AT3G47660 (Regulator of chromosome condensation (RCC1) family protein)
- AT4G03950 (Nucleotide/sugar transporter family protein)
- AT4G14060 (Polyketide cyclase/dehydrase and lipid transport superfamily protein)
- AT5G19490 (Histone superfamily protein)
- AT5G24313 (uncharacterized protein)
- AT5G24820 (Eukaryotic aspartyl protease family protein)
- AT5G46295 (uncharacterized protein)
- AT5G55450 (Bifunctional inhibitor/lipid-transfer protein/seed storage 2S albumin superfamily protein)
- ATA1 (TAPETUM 1)
- BGAL11 (beta-galactosidase 11)
- BR6OX1 (brassinosteroid-6-oxidase 1)
- FH3 (formin 3)
- GDU7 (glutamine dumper 7)
- KNAT1 (homeobox knotted-like protein)
- MLH3 (MUTL protein homolog 3)
- MUTE (basic helix-loop-helix (bHLH) DNA-binding superfamily protein)
- PGL4 (6-phosphogluconolactonase 4)
- RALFL4 (ralf-like 4)
- RIC6 (ROP-interactive CRIB motif-containing protein 6)
- SP1L5 (SPIRAL1-like5)
